SLC39A7: innate immunity interactions
Curated in InnateDB. Organism: Homo sapiens.

- SUZ12 physically associates with SLC39A7 (physical association). anti bait coimmunoprecipitation, epithelial cell, prostate gland, PMID 24457600